1-Naphthylacetic acid (JAN)
KEGG drug D01558
Also called: alpha-Naphthylacetic acid

Properties:
  Formula: C12H10O2
  Exact mass: 186.0681
  Mol weight: 186.21

Efficacy:
  Choleretic, Diagnostic aid (gallbladder-biliary tract imaging)

Comment:
  Same as: C13014

Cross-references:
  CAS: 86-87-3
  PubChem: 7848621
  ChEBI: 32918
  PDB-CCD: NLA[PDBj]
  LigandBox: D01558
  NIKKAJI: J4.267F
